Nitrate reduction (assimilation) in Shewanella sp. (strain W3-18-1)

Class: Nitrogen metabolism

Member: Cytochrome c-552, gene nrfA (Sputw3181_3486), UniProt A1RNQ3, EC 1.7.2.2
  6 Fe(III)-[cytochrome c] + NH4(+) + 2 H2O = 6 Fe(II)-[cytochrome c] + nitrite + 8 H(+) [RHEA:13089]
  Cofactors: Ca(2+), heme c
  Location: Periplasm
  Evidence for the pathway: by sequence model
